Pathway figure: Figure modified from
Paper: Obesity as a Possible Risk Factor for Progression from Monoclonal Gammopathy of Undetermined Significance Progression into Multiple Myeloma: Could Myeloma Be Prevented with Metformin Treatment?. Ademar Dantas da Cunha Júnior, et al. Adv Hematol. 2021;2021:6615684. PMC7834834, F1
Candidate Homo sapiens genes, from OCR of the figure and alias matching: PLK1, CXCL8, IL6, IL1B, VEGFD, VEGFB, PGF, VEGFA, VEGFC, PRKAG2, PRKAA1, PRKAA2, PRKAB1, PRKAB2, PRKAG1, PRKAG3, ACACB, ACACA

Caption: Figure modified from []. Overview of cellular and tissue mechanisms of metformin on inhibiting plasm cell growth. Metformin inhibits at tissue level: the inflammation caused by increases in circulating levels of leptin, insulin, IGF, IL-6, IL-1, and VGFR, driving by adipocyte differentiation of bone marrow mesenchymal stromal cells (AD-MSCs); and a cellular level inhibits mitochondria complex I, stimulates the adenosine monophosphate-activated protein kinase (AMPK) signaling pathway, and/or inhibits the insulin signaling pathway. ACC, acetyl-CoA carboxylase; EMT, epithelial-mesenchymal transition; IGF, insulin growth factor; IGF-1, insulin-like growth factor-1; IGF-1R, insulin-like growth factor-1 receptor; IR, insulin receptor; IL-1, interleukin 1; IL-6, interleukin-6, OCT1, organic cation transporter 1; VGFR, endothelial growth factor.
